Organism: Prochlorococcus marinus (strain NATL1A)

Member: N-acetylmuramic acid 6-phosphate etherase, gene murQ (NATL1_09881), UniProt A2C236, EC 4.2.1.126
  N-acetyl-D-muramate 6-phosphate + H2O = N-acetyl-D-glucosamine 6-phosphate + (R)-lactate [RHEA:26410]
  Function: Specifically catalyzes the cleavage of the D-lactyl ether substituent of MurNAc 6-phosphate, producing GlcNAc 6-phosphate and D-lactate.
  Evidence for the pathway: by sequence model

Pathway: N-acetylmuramate degradation (amino-sugar metabolism) in Prochlorococcus marinus (strain NATL1A).
